# KCNH7
Organism: Homo sapiens
Protein name: Voltage-gated inwardly rectifying potassium channel KCNH7

Ligands in cell-cell communication lists:
Prazosin: listed by MetaLinksDB; metabolite inhibition; score 800